DNM3 (dynamin 3)
Signalling relations curated in SPIKE. Organism: Homo sapiens.

- Interacts with: MTTP [PMID 17474147]; FYN [PMID 17474147]; FNBP1 (Y2H) [PMID 15252009, 17145710]; SLK [PMID 17474147]; ABL1 [PMID 17474147]